Organism: Pseudomonas aeruginosa PAO1
Location: Cytoplasmic
General function: bacterial-type flagellum-dependent swarming motility, cellular response to antibiotic, single-species biofilm formation, single-species biofilm formation on inanimate substrate, protein catabolic process

## Gene Ontology
Process: bacterial-type flagellum-dependent swarming motility; cellular response to antibiotic; single-species biofilm formation; single-species biofilm formation on inanimate substrate; protein catabolic process

Protein: ClpS (clpS, PA2621)